Organism: Homo sapiens

Regulation collected from pathway and interaction resources:
1. DLG4 (MAGUK scaffold protein DLG4) activates [this gene product] [HPRD, SIGNOR; PMID 15673434, 21068316]
2. CAMK2A (Calcium/calmodulin-dependent protein kinase type II subunit alpha) acts on [this gene product] [HPRD, PhosphoPoint; PMID 15673434]
3. CASK (Peripheral plasma membrane protein CASK) acts on [this gene product] [HPRD, PhosphoPoint; PMID 15673434]
4. Signalling regulators without a cited paper, each acts on [this gene product]: CDK2 [PhosphoSite, iPTMnet]; MAPK1 [iPTMnet]
5. FOXP3 (Forkhead box protein P3) regulates transcription of [this gene product] [HTRIdb; PMID 20554955]
6. Phosphorylation at Ser1564 by CDK2 [PhosphoSite]

Intercellular roles and location: extracellular, intracellular

Target: TANC1
Identifier: Q9C0D5
Protein name: Protein TANC1